A compound

Properties
  Formula: C6H7NO
  Exact mass: 109.0528
  Mol weight: 109.13

Reactions
  Acetyl-CoA + this compound <=> CoA + N-(Acetyloxy)benzenamine (R04024, EC 2.3.1.118)
  2-Aminophenol <=> this compound (R05383, EC 5.4.4.1)
  Nitrosobenzene + NADPH + H+ <=> this compound + NADP+ (R05400, EC 1.7.1.16)
  this compound + 2 NADP+ + H2O <=> Nitrobenzene + 2 NADPH + 2 H+ (R11744, EC 1.7.1.16)

Pathways
  Aminobenzoate degradation (map00627)
  Microbial metabolism in diverse environments (map01120)

The compound described above: Hydroxylaminobenzene
KEGG compound C02720
Also called: (Hydroxyamino)benzene; N-Phenylhydroxylamine

Cross-references
  CAS: 100-65-2
  PubChem: 5682
  ChEBI: 28902
  J-GLOBAL: J29.543D
